Equation: N-terminal glycyl-[protein] + acetyl-CoA = N-terminal N(alpha)-acetylglycyl-[protein] + CoA + H(+)
Left side:
- N-terminal glycyl-[protein]: GENERIC:12666; reactive part a N-terminal Gly residue (CHEBI:64723)
- acetyl-CoA [acetyl-CoA(4−)]: CHEBI:57288; formula C23H34N7O17P3S, charge -4; SMILES CC(=O)SCCNC(=O)CCNC(=O)[C@H](O)C(C)(C)COP(=O)([O-])OP(=O)([O-])OC[C@H]1O[C@@H](n2cnc3c(N)ncnc32)[C@H](O)[C@@H]1OP(=O)([O-])[O-]
Right side:
- N-terminal N(alpha)-acetylglycyl-[protein]: GENERIC:12700; reactive part N-terminal N(alpha)-acetylglycine residue (CHEBI:133369)
- CoA [coenzyme A(4−)]: CHEBI:57287; formula C21H32N7O16P3S, charge -4; SMILES CC(C)(COP(=O)([O-])OP(=O)([O-])OC[C@H]1O[C@@H](n2cnc3c(N)ncnc32)[C@H](O)[C@@H]1OP(=O)([O-])[O-])[C@@H](O)C(=O)NCCC(=O)NCCS
- H(+) [hydron]: CHEBI:15378; formula H, charge 1; SMILES [H+]
Reaction SMILES (left to right): *C(=O)C[NH3+].CC(=O)SCCNC(=O)CCNC(=O)[C@H](O)C(C)(C)COP(=O)([O-])OP(=O)([O-])OC[C@H]1O[C@@H](N2C=NC3=C2N=CN=C3N)[C@H](O)[C@@H]1OP(=O)([O-])[O-]>>*C(=O)CNC(C)=O.CC(C)(COP(=O)([O-])OP(=O)([O-])OC[C@H]1O[C@@H](N2C=NC3=C2N=CN=C3N)[C@H](O)[C@@H]1OP(=O)([O-])[O-])[C@@H](O)C(=O)NCCC(=O)NCCS.[H+]
Status: approved, chemically balanced.

Enzymes curated in Swiss-Prot (14 proteins, 9 organisms):
- Arabidopsis thaliana (Mouse-ear cress): NSI (Q7X9V3; experimental; PMID:32633465); GNAT10 (Q9C7G6; experimental; PMID:32633465); NAA10 (Q9FKI4; experimental; PMID:25966763); GNAT4 (Q9ZV08; experimental; PMID:25951519, PMID:32633465)
- Homo sapiens (Human): NAA10 (P41227; experimental; PMID:15496142, PMID:19420222, PMID:25489052); NAA11 (Q9BSU3; by similarity)
- Mycobacterium tuberculosis (strain ATCC 25618 / H37Rv): rimI (I6YG32; experimental; PMID:27353550)
- Saccharomyces cerevisiae (strain ATCC 204508 / S288c) (Baker's yeast): ARD1 (P07347; experimental; PMID:1600941, PMID:2551674)
- Bos taurus (Bovine): NAA10 (Q2KI14; by similarity)
- Caenorhabditis elegans: daf-31 (O61219; by similarity)
- Mus musculus (Mouse): Naa11 (Q3UX61; by similarity); Naa10 (Q9QY36; by similarity)
- Rattus norvegicus (Rat): Naa11 (Q4V8K3; by similarity)
- Schizosaccharomyces pombe (strain 972 / ATCC 24843) (Fission yeast): ard1 (Q9UTI3; by similarity)

Literature: PMID:12888564, PMID:1600941, PMID:32633465, PMID:25966763, PMID:14517307, PMID:25987439, PMID:15496142, PMID:2551674, PMID:27353550

Enzyme classification: EC 2.3.1.255, N-terminal amino-acid N(alpha)-acetyltransferase NatA
Cross-references: MetaCyc RXN-17862
Rhea entry RHEA:50496.
